Organism: Streptococcus agalactiae 2603V/R
Source: RegPrecise 3
Regulator type: RNA regulatory element
Size: 3 genes in 1 operons
Method: comparative genomics reconstruction; positions are relative to the first gene's start codon

Regulated operons:
- infC-rpmI-rplT. Element: ATGAGAAAAGCAGAA... at -141 (score 83.7). Genes: infC (SAG1384): Translation initiation factor 3; rpmI (SAG1383): LSU ribosomal protein L35p; rplT (SAG1382): LSU ribosomal protein L20p.

Regulon: L20_leader regulon
Biological process: Ribosome biogenesis
Regulator family: RF00558
Regulog: L20_leader - Streptococcaceae
